MNXR169925: reaction in the MetaNetX namespace

Reaction: ergothioneine (thione form) + A + H2O = 2-sulfenohercynine + AH2
Not balanced or not checked.

The same reaction in each source database:
- Rhea 52784: 2-sulfenohercynine + AH2 + H(+) = ergothioneine + A + H2O
